Protein pupylation in Salinispora arenicola (strain CNS-205)

Class: Protein modification

Member: Pup--protein ligase, gene pafA (Sare_2364), UniProt A8M2A6, EC 6.3.1.19
  ATP + [prokaryotic ubiquitin-like protein]-L-glutamate + [protein]-L-lysine = ADP + phosphate + N(6)-([prokaryotic ubiquitin-like protein]-gamma-L-glutamyl)-[protein]-L-lysine.
  Evidence for the pathway: by sequence model
